LigI, O-methyltransferase (MITE MITE0000367; genpept YCL08179.1)

Cofactors: SAM

Reaction 1: methylation. Catalyzes O-methylation of the ring-contracted intermediate in the ligustrone biosynthetic pathway.
  Cc1cc(=O)c2c(O)cc3cc4c(c(O)c3c2o1)C(=O)C=C4 => COc1c2c(cc3cc(O)c4c(=O)cc(C)oc4c13)C=CC2=O (Conversion of ring-contracted intermediate to ligustrone A.)
  reaction SMARTS: [#8:1]=[#6:2]1-[#6:5]2:[#6:8](:[#6:10]3:[#6:16]4:[#8:17]:[#6:18](:[#6:20]:[#6:21](=[#8:22]):[#6:15]:4:[#6:13](-[#8:14]):[#6:12]:[#6:11]:3:[#6:7]:[#6:6]:2-[#6:4]=[#6:3]-1)-[#6:19])-[#8:9]>>[#8:1]=[#6:2]1-[#6:5]2:[#6:8](:[#6:10]3:[#6:16]4:[#8:17]:[#6:18](:[#6:20]:[#6:21](=[#8:22]):[#6:15]:4:[#6:13](-[#8:14]):[#6:12]:[#6:11]:3:[#6:7]:[#6:6]:2-[#6:4]=[#6:3]-1)-[#6:19])-[#8:9]-[#6]
  evidence: Knock-out studies; doi:10.1021/jacs.5c03802

References: doi:10.1021/jacs.5c03802